# intraflagellar transport protein 20
KEGG ortholog K16473
Symbol: IFT20

Functional classification
- KEGG Orthology (KO) > Brite Hierarchies > Protein families: signaling and cellular processes > Cilium and associated proteins
- Cilium and associated proteins > Primary cilia and associated proteins > Intraflagellar transport (IFT) complex B2

Genes in model organisms
- Homo sapiens (human): IFT20
- Mus musculus (house mouse): Ift20
- Drosophila melanogaster (fruit fly): IFT20
- Caenorhabditis elegans (nematode): ift-20
- Rattus norvegicus (rat): Ift20
- Danio rerio (zebrafish): ift20

References
- Baker SA et al. IFT20 links kinesin II with a mammalian intraflagellar transport complex that is conserved in motile flagella and sensory cilia. J Biol Chem 278:34211-8 (2003) doi:10.1074/jbc.M300156200
- Follit JA et al. The intraflagellar transport protein IFT20 is associated with the Golgi complex and is required for cilia assembly. Mol Biol Cell 17:3781-92 (2006) doi:10.1091/mbc.E06-02-0133
